ydfJ
Bacillus subtilis 168, DBTBS 4.1

Genes
Genes Synonyms Direction Genome position Function COG ID
ydfJ
+ 589717..591891 COG2409R

Operon evidence: Northern blotting (2.2 kb transcript)
Reference: Serizawa M, et al. (2005)

Promoters

Binding factor Regulation Location Absolute position Binding seq.(cis-element) Experimental evidence
YdfI Positive -69:-30 589613..589651 GAAAATTGCCCAAACGTACATGCCCGAATGTACGTTTTT Serizawa M, et al. (2005): HB GS FT
SigA Promoter -50:+14 589631..589694 CATGCCCGAATGTACGTTTTTTTCATTTCATTGTCAACTACAATGAGAAAGAATGTGATCAAGC Serizawa M, et al. (2005): PE

Terminator

Terminator sequence Absolute position Position from stop codon Free energy [kcal/mol] Downstream of
TGTGTAATAGAAAAAGCAGATCTTTTATGATCTGCTCTTTTGCTTATGGTAG
              >>>>>>>>      <<<<<<<<
591899..591920
8..29
-13.7
ydfJ
